Mouse Ext1 PMID:20080592
Organism: Mus musculus
Type: Gene Ontology causal activity model
Gene products: Ext1

Steps, upstream to downstream:
1. activity of Ext1 [mutant phenotype: PMID 20080592]
   is causally upstream of or within step 2 (chondrocyte differentiation) [mutant phenotype: PMID 20080592]
2. chondrocyte differentiation
   part of: bone development [PMID 20080592]